MNXR172037: reaction in the MetaNetX namespace

Reaction: ADP-alpha-D-glucose (MNXM1105977) + alpha-D-mannose 1-phosphate (MNXM1106057) = D-mannose (MNXM1364107) + alpha-D-glucose 1-phosphate (MNXM1364214) + ADP (MNXM40333)
Not balanced or not checked.
Compounds:
- ADP-alpha-D-glucose (MNXM1105977; chebi:57498), C16H23N5O15P2, charge -2, SMILES NC1=NC=NC2=C1N=CN2[C@@H]1O[C@H](COP(=O)([O-])OP(=O)([O-])O[C@H]2O[C@H](CO)[C@@H](O)[C@H](O)[C@H]2O)[C@@H](O)[C@H]1O
- alpha-D-mannose 1-phosphate (MNXM1106057; chebi:58409), C6H11O9P, charge -2, SMILES O=P([O-])([O-])O[C@H]1O[C@H](CO)[C@@H](O)[C@H](O)[C@@H]1O
- D-mannose (MNXM1364107; chebi:4208), C6H12O6, charge 0, SMILES OC[C@H]1OC(O)[C@@H](O)[C@@H](O)[C@@H]1O
- alpha-D-glucose 1-phosphate (MNXM1364214; chebi:58601), C6H11O9P, charge -2, SMILES O=P([O-])([O-])O[C@H]1O[C@H](CO)[C@@H](O)[C@H](O)[C@H]1O
- ADP (MNXM40333; chebi:456216), C10H12N5O10P2, charge -3, SMILES NC1=NC=NC2=C1N=CN2[C@@H]1O[C@H](COP(=O)([O-])OP(=O)([O-])[O-])[C@@H](O)[C@H]1O
EC numbers: 2.7.7

The same reaction in each source database:
- SABIO-RK 14132: D-Mannose 1-phosphate + ADP alpha-D-glucoside = ADP + alpha-D-Glucose 1-phosphate + D-Mannose
